Jak-STAT Signaling Pathway from KEGG (ID: hsa04630) overlaid with log2 fold change values using PathVisio indicating up (red) or downregulation (blue) following ART
Differential Gene Expression in HIV-Infected Individuals Following ART. Marta Massanella, et al. Antiviral Res. ;100(2):420-428. PMC3899918, Figure 2

Jak-STAT Signaling Pathway from KEGG (ID: hsa04630) overlaid with log2 fold change values using PathVisio indicating up (red) or downregulation (blue) following ART. The scale for log2 fold change values is indicated at the bottom of the pathway diagram. Genes not significantly differentially expressed are depicted in grey.

Text mining of the figure suggests these Homo sapiens genes: CBL, EPO, STAM
